Category: Ectodermal dysplasia
Organism: Homo sapiens
Source: UniProt keyword, keyword

Members (60):
1. ANAPC1, BMS1, BRAF, CDH1, CDH3, COL11A1, CRIPT, CST6, CTNND1, CYP26C1, DNA2, DPH1, DPH2, EDA, EDAR, EDARADD, EVC, EVC2, FGF10, FGFR2, FGFR3, FOSL2, GJB2, GJB6, GRHL2, HOXC13, IFT122, IFT43, IKBKG, KDF1, KRAS, KREMEN1, KRT14, KRT16, KRT17, KRT6A, KRT6B, KRT74, KRT85, MAP2K1, MAP2K2, MSX1, NECTIN1, NECTIN4, NFKBIA, NLRP1, PKP1, PPP1R13L, PRKD1, RECQL4
2. RHOA, RIPK4, SMARCAD1, TP63, TSPEAR, TWIST2, UBA2, WDR19, WDR35, WNT10A